# HexR regulon

Organism: Ralstonia metallidurans CH34
Source: RegPrecise 3
Regulator type: Transcription factor
Regulation mode: repressor (activator)
Size: 2 genes in 2 operons
Method: comparative genomics reconstruction; positions are relative to the first gene's start codon

Regulated operons:
Operon edd
  Sites: ATGTAGAGATTCTACAC at -209 (score 4.9); ATGTAGAAATTCTACAT at -67 (score 5.7)
  edd (Rmet_1045): Phosphogluconate dehydratase (EC 4.2.1.12)
Operon hexR
  Sites: ATGTAGAATTTCTACAT at -248 (score 5.7); GTGTAGAATCTCTACAT at -106 (score 4.9)
  hexR (Rmet_1044): Central carbohydrate metabolism transcription regulator HexR, RpiR family

Biological process: Central carbohydrate metabolism
Effector: 2-keto-3-deoxy-6-phosphogluconate
Regulator family: RpiR
Regulator locus tag: Rmet_1044
Regulog: HexR - Ralstonia
